Hdgf (MGI:MGI:1194494)
GO-CAM causal activity model. Organism: Mus musculus.

Annotated activities:
- Hdgf has growth factor activity [PMID 9299445]
- Hdgf acts causally upstream of or within cellular response to interleukin-7 [PMID 29581031]
- Hdgf acts causally upstream of or within negative regulation of neuron apoptotic process (occurs in hippocampus; occurs in CNS neuron (sensu Vertebrata)) [PMID 15140875]
- Hdgf has protein binding; input Hdgfl2 [PMID 22212508]
Other statements:
- Hdgf (located in extracellular region (part of hippocampus; adjacent to CNS neuron (sensu Vertebrata))) [PMID 15140875]
- Hdgf (located in nucleus (located in hippocampal neuron)) [PMID 15140875]
- Hdgf (located in nucleus (part of CNS neuron (sensu Vertebrata); part of cerebellum)) [PMID 14572309]
- Hdgf (located in nucleus (part of CNS neuron (sensu Vertebrata); part of cerebral cortex)) [PMID 14572309]
- Hdgf (located in nucleus (part of hippocampus; part of CNS neuron (sensu Vertebrata))) [PMID 14572309]
- Hdgf (located in nucleus) [PMID 22212508]